56 reactions in ModelSEED biochemistry, ordered through shared intermediates.

1. ATP + AMP <=> 2 ADP
  ATP:AMP phosphotransferase, rxn00097; EC 2.7.4.3; dG'0 -0.4 +/- 0.3 kcal/mol (openTECR)
2. ATP + UDP <=> ADP + UTP
  ATP:UDP phosphotransferase, rxn00117; EC 2.7.4.6; dG'0 -0.0 +/- 0.1 kcal/mol (openTECR)
3. H2O + ATP + L-Glutamine + UTP <=> ADP + Phosphate + L-Glutamate + CTP + 2 H+
  UTP:L-glutamine amido-ligase (ADP-forming), rxn00412; EC 6.3.4.2; dG'0 -5.6 +/- 0.7 kcal/mol (eQuilibrator)
4. H2O + 2 ATP + L-Glutamine + H2CO3 <=> 2 ADP + Phosphate + L-Glutamate + 2 H+ + Carbamoylphosphate
  hydrogen-carbonate:L-glutamine amido-ligase (ADP-forming, carbamate-phosphorylating), rxn00414; EC 6.3.5.5; dG'0 -4.0 +/- 2.0 kcal/mol (dGPredictor)
5. L-Aspartate + Carbamoylphosphate <=> Phosphate + H+ + N-Carbamoyl-L-aspartate
  carbamoyl-phosphate:L-aspartate carbamoyltransferase, rxn01018; EC 2.1.3.2; dG'0 -5.2 +/- 0.0 kcal/mol (openTECR)
6. H2O + S-Dihydroorotate <=> H+ + N-Carbamoyl-L-aspartate
  (S)-dihydroorotate amidohydrolase, rxn01465; EC 3.5.2.3; dG'0 -1.1 +/- 0.5 kcal/mol (openTECR)
7. ATP + GDP <=> ADP + GTP
  ATP:GDP phosphotransferase, rxn00237; EC 2.7.4.6; dG'0 -0.0 +/- 0.0 kcal/mol (openTECR)
8. GTP + L-Aspartate + IMP <=> Phosphate + GDP + 2 H+ + Adenylosuccinate
  IMP:L-aspartate ligase (GDP-forming), rxn00838; EC 6.3.4.4; dG'0 -0.7 +/- 0.0 kcal/mol (openTECR)
9. Adenylosuccinate <=> AMP + Fumarate
  N6-(1,2-dicarboxyethyl)AMP AMP-lyase (fumarate-forming), rxn00800; EC 4.3.2.2; dG'0 3.0 +/- 0.2 kcal/mol (openTECR)
10. SAICAR <=> Fumarate + AICAR
  1-(5'-Phosphoribosyl)-5-amino-4-(N-succinocarboxamide)-imidazole AMP-lyase, rxn03136; EC 4.3.2.2; dG'0 3.7 +/- 0.0 kcal/mol (openTECR)
11. 10-Formyltetrahydrofolate + AICAR <=> Tetrahydrofolate + FAICAR
  10-Formyltetrahydrofolate:5'-phosphoribosyl-5-amino-4-imidazolecarboxamide formyltransferase, rxn03137; EC 2.1.2.3; dG'0 2.2 +/- 0.0 kcal/mol (openTECR)
12. H+ + Orotidylic acid => CO2 + UMP
  orotidine-5'-phosphate carboxy-lyase (UMP-forming), rxn00710; EC 4.1.1.23
13. ATP + UMP <=> ADP + UDP
  ATP:UMP phosphotransferase, rxn00119; EC 2.7.4.14, 2.7.4.22, 2.7.4.4; dG'0 -0.5 +/- 1.5 kcal/mol (dGPredictor)
14. ATP + ribose-5-phosphate <=> AMP + H+ + PRPP
  ATP:D-ribose-5-phosphate diphosphotransferase, rxn00770; EC 2.7.6.1; dG'0 -2.3 +/- 0.4 kcal/mol (openTECR)
15. ATP + H+ + PRPP => PPi + Phosphoribosyl-ATP
  1-(5-phospho-D-ribosyl)-ATP:diphosphate phospho-alpha-D-ribosyl-transferase, rxn00789; EC 2.4.2.17
16. H2O + Phosphoribosyl-ATP => PPi + 2 H+ + Phosphoribosyl-AMP
  Phosphoribosyl-ATP pyrophosphohydrolase, rxn02834; EC 3.6.1.31; dG'0 -10.1 +/- 1.9 kcal/mol (dGPredictor)
17. H2O + Phosphoribosyl-AMP <=> phosphoribosylformiminoaicar-phosphate
  1-(5-phospho-D-ribosyl)-AMP 1,6-hydrolase, rxn02835; EC 3.5.4.19
18. phosphoribosylformiminoaicar-phosphate <=> phosphoribulosylformimino-AICAR-phosphate
  N-(5'-Phospho-D-ribosylformimino)-5-amino-1- (5''-phospho-D-ribosyl)-4-imidazolecarboxamide ketol-isomerase, rxn03175; EC 5.3.1.16; dG'0 -1.6 +/- 0.3 kcal/mol (eQuilibrator)
19. L-Glutamine + phosphoribulosylformimino-AICAR-phosphate => L-Glutamate + D-erythro-imidazol-glycerol-phosphate + AICAR
  R04558, rxn03135; EC 2.4.2.-, 4.1.3.-, 4.3.2.10
20. D-erythro-imidazol-glycerol-phosphate => H2O + imidazole acetol-phosphate
  D-erythro-1-(Imidazol-4-yl)glycerol 3-phosphate hydro-lyase, rxn02473; EC 4.2.1.19
21. 2-Oxoglutarate + L-histidinol-phosphate <=> L-Glutamate + imidazole acetol-phosphate
  5-Amino-2-oxopentanoate:2-oxoglutarate aminotransferase, rxn02320; EC 2.6.1.9; dG'0 -2.0 +/- 0.0 kcal/mol (openTECR)
22. H2O + IMP => FAICAR
  IMP 1,2-hydrolase (decyclizing), rxn00832; EC 2.1.2.3, 3.5.4.10
23. H2O + NAD + IMP <=> NADH + H+ + XMP
  IMP:NAD+ oxidoreductase, rxn00834; EC 1.1.1.205
24. H2O + ATP + L-Glutamine + XMP => PPi + AMP + L-Glutamate + 2 H+ + GMP
  Xanthosine-5'-phosphate:L-glutamine amido-ligase (AMP-forming), rxn00917; EC 6.3.5.2
25. ATP + GMP <=> ADP + GDP
  ATP:GMP phosphotransferase, rxn00239; EC 2.7.4.8; dG'0 -0.6 +/- 0.7 kcal/mol (openTECR)
26. PPi + Orotidylic acid <=> PRPP + Orotate
  Orotidine-5'-phosphate:diphosphate phospho-alpha-D-ribosyl-transferase, rxn01362; EC 2.4.2.10; dG'0 -1.3 +/- 0.6 kcal/mol (openTECR)
27. H2O + L-Glutamine + PRPP => PPi + L-Glutamate + 5-Phosphoribosylamine
  5-phosphoribosylamine:diphosphate phospho-alpha-D-ribosyltransferase (glutamate-amidating), rxn00790; EC 2.4.2.14; dG'0 -15.5 +/- 0.7 kcal/mol (eQuilibrator)
28. ATP + Glycine + 5-Phosphoribosylamine <=> ADP + Phosphate + H+ + GAR
  5-Phospho-D-ribosylamine:glycine ligase (ADP-forming), rxn02895; EC 6.3.4.13; dG'0 -3.8 +/- 0.6 kcal/mol (eQuilibrator)
29. ATP + Formate + GAR <=> ADP + Phosphate + H+ + N-Formyl-GAR
  glycinamide ribonucleotide transformylase, rxn04783; EC 2.1.2.-
30. H2O + ATP + L-Glutamine + N-Formyl-GAR => ADP + Phosphate + L-Glutamate + H+ + 5'-Phosphoribosylformylglycinamidine
  5'-Phosphoribosylformylglycinamide:L-glutamine amido-ligase (ADP-forming), rxn03084; EC 6.3.5.3
31. H2O + H+ + L-histidinol-phosphate => Phosphate + L-Histidinol
  L-Histidinol-phosphate phosphohydrolase, rxn02160; EC 3.1.3.15
32. NAD + L-Histidinol <=> NADH + 3 H+ + L-Histidinal
  L-Histidinol:NAD+ oxidoreductase, rxn02159; EC 1.1.1.23; dG'0 7.6 +/- 0.5 kcal/mol (eQuilibrator)
33. H2O + NAD + L-Histidinal => NADH + 3 H+ + L-Histidine
  L-histidinal:NAD+ oxidoreductase, rxn00863; EC 1.1.1.23
34. ADP + Phosphate + H+ + AIR => ATP + 5'-Phosphoribosylformylglycinamidine
  2-(Formamido)-N1-(5-phosphoribosyl)acetamidine cyclo-ligase (ADP-forming), rxn02937; EC 6.3.3.1
35. ATP + H2CO3 + AIR <=> ADP + Phosphate + 2 H+ + 5-phosphoribosyl-5-carboxyaminoimidazole
  5-amino-1-(5-phospho-D-ribosyl)imidazole:carbon-dioxide ligase (ADP-forming), rxn05114; EC 6.3.4.18
36. 5'-Phosphoribosyl-4-carboxy-5-aminoimidazole => H+ + 5-phosphoribosyl-5-carboxyaminoimidazole
  5-carboxyamino-1-(5-phospho-D-ribosyl)imidazole carboxymutase, rxn05115; EC 5.4.99.18
37. S-Dihydroorotate + Ubiquinone-8 => Orotate + Ubiquinol-8
  (S)-dihydroorotate:quinone oxidoreductase, rxn08335; EC 1.3.3.1, 1.3.5.2
38. S-Dihydroorotate + Vitamin K1 <=> Orotate + Phytonadiol
  (S)-dihydroorotate:quinone oxidoreductase, rxn36696; EC 1.3.5.2
39. S-Dihydroorotate + 2-Demethylmenaquinone 8 <=> Orotate + 2-Demethylmenaquinol 8
  (S)-dihydroorotate:quinone oxidoreductase, rxn36697; EC 1.3.5.2
40. S-Dihydroorotate + ETR-Quinones <=> Orotate + ETR-Quinols
  (S)-dihydroorotate:quinone oxidoreductase, rxn19489; EC 1.3.5.2
41. ATP + 2 H+ + Reduced-flavodoxins <=> H2O + dATP + Oxidized-flavodoxins
  RXN0-745.c, rxn26473
42. ATP + dADP <=> ADP + dATP
  ATP:dADP phosphotransferase, rxn00839; EC 2.7.4.6; dG'0 1.5 +/- 0.5 kcal/mol (eQuilibrator)
43. ADP + Reduced-NrdH-Proteins <=> H2O + dADP + Oxidized-NrdH-Proteins
  RXN0-747.c, rxn26475; EC 1.17.4.-, 1.17.4.1
44. H2O + dADP + Ox-Thioredoxin <=> ADP + Red-Thioredoxin
  ADPREDUCT-RXN.c, rxn19077; EC 1.17.4.1
45. GDP + Reduced-NrdH-Proteins <=> H2O + dGDP + Oxidized-NrdH-Proteins
  RXN0-748.c, rxn26476; EC 1.17.4.-
46. ATP + dGDP <=> ADP + dGTP
  ATP:dGDP phosphotransferase, rxn01353; EC 2.7.4.6; dG'0 -0.3 +/- 1.5 kcal/mol (dGPredictor)
47. S-Dihydroorotate + Ubiquinone-9 => Orotate + ubiquinol(9)
  (S)-dihydroorotate:quinone oxidoreductase, rxn36698; EC 1.3.5.2
48. S-Dihydroorotate + Ubidecarenone => Orotate + ubiquinol(10)
  (S)-dihydroorotate:quinone oxidoreductase, rxn36699; EC 1.3.5.2
49. H2O + CO2 => GTP + Formate + H+
  unnamed reaction, rxn42885; EC 1.1.98.6
50. GTP + 2 H+ + Reduced-flavodoxins <=> H2O + dGTP + Oxidized-flavodoxins
  RXN0-746.c, rxn26474
51. ADP => ATP + dADP
  unnamed reaction, rxn45359
52. Phosphate + H+ => L-Aspartate + Carbamoylphosphate
  unnamed reaction, rxn46468; EC 2.1.3.2
53. ATP + L-Aspartate + 5'-Phosphoribosyl-4-carboxy-5-aminoimidazole => ADP + Phosphate + 2 H+ + SAICAR
  1-(5-Phosphoribosyl)-5-amino-4-carboxyimidazole:L-aspartate ligase (ADP-forming), rxn03147; EC 6.3.2.6
54. H2O + CO2 => ATP + Formate + H+
  unnamed reaction, rxn48541
55. H2O + dGDP + Ox-Thioredoxin <=> GDP + Red-Thioredoxin
  GDPREDUCT-RXN.c, rxn19771; EC 1.17.4.1
56. AICAR + FORMYL-THF-GLU-N <=> FAICAR + THF-GLU-N
  5-aminoimidazole-4-carboxamide ribonucleotide transformylase, rxn44635; EC 2.1.2.3

These steps belong to the MetaCyc pathway superpathway of histidine, purine, and pyrimidine biosynthesis.
Contains: 5-aminoimidazole ribonucleotide biosynthesis II; adenosine deoxyribonucleotides de novo biosynthesis; adenosine deoxyribonucleotides de novo biosynthesis II; adenosine ribonucleotides de novo biosynthesis; guanosine deoxyribonucleotides de novo biosynthesis I; guanosine deoxyribonucleotides de novo biosynthesis II; guanosine ribonucleotides de novo biosynthesis; inosine-5'-phosphate biosynthesis I; L-histidine biosynthesis; PRPP biosynthesis; superpathway of adenosine nucleotides de novo biosynthesis I; superpathway of adenosine nucleotides de novo biosynthesis II; superpathway of guanosine nucleotides de novo biosynthesis I; superpathway of guanosine nucleotides de novo biosynthesis II; superpathway of purine nucleotides de novo biosynthesis II; superpathway of pyrimidine ribonucleotides de novo biosynthesis; UMP biosynthesis I; UTP and CTP de novo biosynthesis